Possible Homo sapiens genes, matched automatically to the figure's text: APC, PDC, FAS

Caption: APC, antigen-presenting cells; mDC and pDC, myeloid and plasmacytoid dendritic cells; Hh, Hedgehog pathway; OPN, osteopontin; HSC, hepatic stellate cells.
Paper: NKT-cell subsets: Promoters and protectors in inflammatory liver disease. Vipin Kumar. J Hepatol. ;59(3):618-620. PMC4086465, Fig
Pathway figure: NKT-cell subsets: Promoters and protectors in inflammatory liver disease
